1-Methylpyrrolinium
KEGG compound C06178
Also called: 1-Methyl-Delta(1)-pyrrolinium

[Properties]
- Formula: C5H10N
- Exact mass: 84.0813
- Mol weight: 84.14

[Reactions]
- Nicotine + CO2 + H+ <=> 1-Methylpyrrolinium + Nicotinate (R02861)
- N-Methylputrescine + Oxygen + H+ <=> 1-Methylpyrrolinium + Hydrogen peroxide + Ammonia (R04027, EC 1.4.3.21)
- 4-Methylaminobutanal <=> 1-Methylpyrrolinium + H2O (R05335)
- 1-Methylpyrrolinium + Benzoate <=> Cocaine (R06727)
- 4-(1-Methyl-2-pyrrolidinyl)-3-oxobutanoate + 1-Methylpyrrolinium <=> Cuscohygrine + CO2 + H+ (R08427)
- 1-Methylpyrrolinium <=> (-)-Hygrine (R08428)
- 1-Methylpyrrolinium <=> Ecgonine methyl ester (R08429)
- 1-Methylpyrrolinium <=> Tropinone (R08431)
- 1-Methylpyrrolinium + 2 Malonyl-CoA + H2O <=> 4-(1-Methyl-2-pyrrolidinyl)-3-oxobutanoate + 2 CoA + 2 CO2 + H+ (R12915, EC 2.3.1.74)
- 1-Methylpyrrolinium + 3-Oxoglutarate <=> 4-(1-Methyl-2-pyrrolidinyl)-3-oxobutanoate + CO2 + H+ (R13544)

[Pathways]
- Nicotinate and nicotinamide metabolism (map00760)
- Tropane, piperidine and pyridine alkaloid biosynthesis (map00960)
- Biosynthesis of plant secondary metabolites (map01060)
- Biosynthesis of alkaloids derived from ornithine, lysine and nicotinic acid (map01064)
- Metabolic pathways (map01100)
- Biosynthesis of secondary metabolites (map01110)

[Cross-references]
- CAS: 16032-02-3
- PubChem: 8429
- ChEBI: 27435
- KNApSAcK: C00034612
- NIKKAJI: J493.544F
